Sucrose/Exchange in Faecalibacterium prausnitzii
Subsystem of OptFlux repository model iFap484, a genome-scale metabolic model of Faecalibacterium prausnitzii. It holds 1 reaction.

- Sucrose_C12H22O11 [boundary] <-> Sucrose_C12H22O11 [extraorganism]. sucrose transport transport via diffusion (extracellular to periplasm), no gene assigned.